SUPT5H: pathway-derived functional interactions
Reactome functional interaction network. Organism: Homo sapiens.

- SUPT5H acts on [activation, same complex, shared input] CDK7, ELL, GTF2F1, GTF2F2, POLR2A, POLR2B, POLR2C, POLR2D, POLR2E, POLR2F, POLR2G, POLR2H, POLR2I, POLR2J, POLR2K, POLR2L.
- SUPT5H acts on [activation] ELL2, ELL3, GTF2A1, GTF2A2, GTF2B, GTF2E1, GTF2E2, ICE1, ICE2, INTS1, INTS10, INTS11, INTS12, INTS13, INTS14, INTS2, INTS3, INTS4, INTS5, INTS6, INTS7, INTS8, INTS9, NABP1, NABP2, POU2F1, POU2F2, RPAP2, RPRD1A, RPRD1B, RPRD2, SNAPC1, SNAPC2, SNAPC3, SNAPC4, SNAPC5, SP1, TAF11, TAF13, TAF5, TAF6, TAF8, TAF9, TBP, ZC3H8, ZNF143.
- SUPT5H acts on and is acted on by [activation, catalysis, same complex, shared input] CCNK, CCNT1, CCNT2, CDK9.
- SUPT5H is acted on by [expression control] BRCA1, ETS1, REST, YY1, ZBTB33.
- SUPT5H is functionally linked, without direction, to [same complex, shared input] AFF4, CCNH, CDC73, CDK12, CTDP1, CTR9, EAF1, EAF2, ELOA, ELOA2, ELOB, ELOC, ERCC2, ERCC3, GTF2H1, GTF2H2, GTF2H3, GTF2H4, GTF2H5, IWS1, LEO1, MLLT1, MLLT3, MNAT1, NCBP1, NCBP2, NELFA, NELFB, NELFCD, NELFE, PAF1, RNGTT, RNMT, RTF1, SKIC8, SSRP1, SUPT16H, SUPT4H1, SUPT6H, TCEA1.